Organism: Clostridium bartlettii DSM 16795
Source: RegPrecise 3
Regulator type: Transcription factor
Regulation mode: repressor
Size: 6 genes in 3 operons
Method: comparative genomics reconstruction; positions are relative to the first gene's start codon

Regulated operons:
Operon nrdD2-nrdG
  Sites: CCACAATATATGGTGT at -216 (score 5); GCACTATATATAGTGC at -185 (score 5)
  nrdD2 (CLOBAR_00583): Ribonucleotide reductase of class III (anaerobic), large subunit (EC 1.17.4.2)
  nrdG (CLOBAR_00582): Ribonucleotide reductase of class III (anaerobic), activating protein (EC 1.97.1.4)
Operon nrdD-nrdG
  Sites: ATACTATATGTAGTAT at -65 (score 5.6); CCACTATATATTGTGG at -34 (score 5.4)
  nrdD (CLOBAR_00514): Ribonucleotide reductase of class III (anaerobic), large subunit (EC 1.17.4.2)
  nrdG (CLOBAR_00513): Ribonucleotide reductase of class III (anaerobic), activating protein (EC 1.97.1.4)
Operon nrdE-nrdF
  Sites: GCACAGTATATAGTAG at -218 (score 4.5); ATACTATATATGGTAT at -186 (score 5.3)
  nrdE (CLOBAR_02374): Ribonucleotide reductase of class Ib (aerobic), alpha subunit (EC 1.17.4.1)
  nrdF (CLOBAR_02375): Ribonucleotide reductase of class Ib (aerobic), beta subunit (EC 1.17.4.1)

Regulon: NrdR regulon
Biological process: Deoxyribonucleotide biosynthesis
Effector: Deoxyribonucleotides
Regulator family: NrdR
Regulator locus tag: CLOBAR_02796
Regulog: NrdR - Clostridia-2
